Pathway: L-methionine biosynthesis via salvage pathway
Organism: Listeria monocytogenes serovar 1/2a (strain ATCC BAA-679 / EGD-e)

Class: Amino-acid biosynthesis

Sub-pathway: S-methyl-5-thio-alpha-D-ribose 1-phosphate from S-methyl-5'-thioadenosine (hydrolase route)
Step 1 of 2: 5'-methylthioadenosine/S-adenosylhomocysteine nucleosidase, gene mtnN (lmo1494), UniProt Q8Y729, EC 3.2.2.9
  S-adenosyl-L-homocysteine + H2O = S-(5-deoxy-D-ribos-5-yl)-L-homocysteine + adenine [RHEA:17805]
  S-methyl-5'-thioadenosine + H2O = 5-(methylsulfanyl)-D-ribose + adenine [RHEA:13617]
  5'-deoxyadenosine + H2O => 5-deoxy-D-ribose + adenine [RHEA:29859]
  Evidence for the pathway: by sequence model
